Relations of Homo sapiens OR5P3 in Comparative Toxicogenomics Database, through Pathway Commons
Gene-to-gene relations here were derived automatically, often by joining two papers through a shared chemical. They need not mean that one gene acts on the other.

OR5P3 is affected by CGP 52608 [PMID 28238834]; Lactic Acid [PMID 30851411]; aflatoxin B1 [PMID 27153756]; benzo[a]pyrene [PMID 27901495]; cadmium atom [PMID 35301059]; crocidolite asbestos [PMID 17331233]; dioxygen [PMID 26516004]; ethanol [PMID 23378141]; folic acid [PMID 23378141]; paracetamol [PMID 26690555].
OR5P3 is in a complex with RORA.